MNXR183036: reaction in the MetaNetX namespace

Reaction: N,N'-Chitobiosyldiphosphodolichol (MNXM1100375) + GDP-alpha-D-mannose (MNXM1104188) = GDP (MNXM1103285) + (GlcNAc)2(Man)1(PP-Dol)1 (MNXM174081)
Not balanced or not checked.
Compounds:
- N,N'-Chitobiosyldiphosphodolichol (MNXM1100375; seedM:cpd31382)
- GDP-alpha-D-mannose (MNXM1104188; chebi:57527), C16H23N5O16P2, charge -2, SMILES NC1=NC2=C(N=CN2[C@@H]2O[C@H](COP(=O)([O-])OP(=O)([O-])O[C@H]3O[C@H](CO)[C@@H](O)[C@H](O)[C@@H]3O)[C@@H](O)[C@H]2O)C(=O)N1
- GDP (MNXM1103285; chebi:58189), C10H12N5O11P2, charge -3, SMILES NC1=NC2=C(N=CN2[C@@H]2O[C@H](COP(=O)([O-])OP(=O)([O-])[O-])[C@@H](O)[C@H]2O)C(=O)N1
- (GlcNAc)2(Man)1(PP-Dol)1 (MNXM174081; seedM:cpd21500)

The same reaction in each source database:
- ModelSEED rxn39567: GDP-mannose + N,N'-Chitobiosyldiphosphodolichol = GDP + (GlcNAc)2(Man)1(PP-Dol)1
